Organism: Clostridium botulinum (strain Eklund 17B / Type B)

Sub-pathway: N-acetyl-alpha-D-glucosamine 1-phosphate from alpha-D-glucosamine 6-phosphate (route II)
Step 2 of 2: Bifunctional protein GlmU, gene glmU (CLL_A0148), UniProt B2TI07, EC 2.7.7.23, 2.3.1.157
  alpha-D-glucosamine 1-phosphate + acetyl-CoA = N-acetyl-alpha-D-glucosamine 1-phosphate + CoA + H(+) [RHEA:13725]
  N-acetyl-alpha-D-glucosamine 1-phosphate + UTP + H(+) = UDP-N-acetyl-alpha-D-glucosamine + diphosphate [RHEA:13509]
  Cofactors: Mg(2+)
  Location: Cytoplasm
  Evidence for the pathway: by sequence model

Sub-pathway: UDP-N-acetyl-alpha-D-glucosamine from N-acetyl-alpha-D-glucosamine 1-phosphate
Step 1 of 1: Bifunctional protein GlmU, gene glmU (CLL_A0148), UniProt B2TI07, EC 2.7.7.23, 2.3.1.157
  alpha-D-glucosamine 1-phosphate + acetyl-CoA = N-acetyl-alpha-D-glucosamine 1-phosphate + CoA + H(+) [RHEA:13725]
  N-acetyl-alpha-D-glucosamine 1-phosphate + UTP + H(+) = UDP-N-acetyl-alpha-D-glucosamine + diphosphate [RHEA:13509]
  Cofactors: Mg(2+)
  Location: Cytoplasm
  Evidence for the pathway: by sequence model

Pathway: UDP-N-acetyl-alpha-D-glucosamine biosynthesis (nucleotide-sugar biosynthesis) in Clostridium botulinum (strain Eklund 17B / Type B).
